2-methylsulfanyl-N(6)-L-threonylcarbamoyladenosine(37) in tRNA (cpd42090) in ModelSEED biochemistry

Formed in:
- 2 S-Adenosyl-L-methionine + Donor-H2 + N(6)-L-threonylcarbamoyladenosine(37) in tRNA + [sulfur carrier]-SH <=> S-Adenosyl-homocysteine + L-Methionine + 2 H+ + 5'-Deoxyadenosine + Sulfur-Acceptors + 2-methylsulfanyl-N(6)-L-threonylcarbamoyladenosine(37) in tRNA + [sulfur carrier]-H (rxn50601)
- S-Adenosyl-L-methionine + 2-sulfanyl-N(6)-L-threonylcarbamoyladenosine(37) in tRNA <=> S-Adenosyl-homocysteine + H+ + 2-methylsulfanyl-N(6)-L-threonylcarbamoyladenosine(37) in tRNA (rxn50602)